Organism: Arabidopsis thaliana
Source: PlantGSEA

Genes (241):
AT3G04000, CXE12, AT4G29240, AT2G07718, ST2A, DTX35, NAT7, AT2G25510, AT2G39210, MPL1, AT1G79720, AT5G65380, AT1G12845, FMO GS-OX3, AGO3, AT1G28390, MSRB7, AT1G17620, AT5G63690, AT5G36160, AT2G03020, NDA1, IBR3, FLA16, TOPP6,
PTR3, AZI1, SUC1, AT1G63530, XTH17, DBP1, OCT6, AT4G36430, AT1G12100, AOC1, XTH8, TDT, AT1G65500, ChlAKR, AT1G35350, AT3G50340, GPT2, AT1G33250, AT5G13100, AT3G60420, AT5G65320, AT1G49470, AT3G60690, UGT84A3, PIP2E,
ECS1, RPI2, AT4G38080, RLP26, NRT1.7, AT1G09750, AT2G48130, CYP81H1, GAMMA-TIP, AT5G11730, HVA22E, AT3G15650, MEE62, RLP54, SPL13A, AT2G03980, RLP30, CYP71B4, CYP86A1, AT3G22240, CAX3, FLS2, OPT1, OEP6, AT4G00390,
AT5G38990, AT4G22470, AT5G10580, CXE13, AT3G28040, SEP3, AT4G24130, AT4G33550, AT5G61520, AT5G59060, AGP17, AT5G04120, AT1G70990, AER, ESC, AT5G13890, CSLD3, AT5G61890, AT4G09500, SVL2, CYP78A7, E13L3, CAF1b, HCT, SEH,
AT1G30750, AT1G59930, AT1G24530, ELI3-1, UCC1, SSL4, FLA7, SWEET13, AT1G75880, EDA4, IAA5, PGIP2, FAF3, AT2G39710, AT1G80450, ENODL1, OFP1, AT4G10130, LSH6, CYP89A2, AT4G02410, BCAT4, RING1, AT1G75620, IPMI2,
AT4G22460, AT1G23205, AT4G26220, AT5G26270, AT1G16510, NRT1.8, ESM1, AT1G52700, AT3G01930, AT5G50710, AT4G33420, AT3G54400, AT5G22270, FLA2, AIR12, FAMT, GSR2, AT5G16010, Tic20-II, AT1G65490, AT1G21670, AT5G10020, AMT1;1, NCED5, CYP81D5,
AT3G47670, FLA13, IPMI1, NAM, EARLI1, CYP705A19, AT3G60490, ARGAH2, YSL1, CYP706A5, AGP26, AT2G21210, AT3G05180, OCT5, AT1G07750, AT3G19550, AT4G23900, AT5G05600, LCR68, AST91, HB23, BXL3, AT5G14120, GH3.3, ELP,
AT2G47560, AT5G41400, CWLP, RLP12, AMY2, TET9, PAL1, ETT, PES1, AT4G12490, NAS1, PIFI, AT1G27480, AT1G02470, AT2G42360, emb2734, AT4G38250, SULTR2;1, AT5G35160, AT2G41800, AT1G48070, LRX3, AT2G32210, UMAMIT34, AT1G52140,
AT1G11700, AT4G12500, AGP18, AT3G07270, AT5G21105, AT1G16850, BGL2, AT3G06470, ALDH2B7, EXT4, NIP6;1, LSH10, AGP5, AT3G06150, HAM4, FLA10, SOB3, ZIP6, ESB1, AT2G43780, ADS1, CLT3, AT1G19960, CYP86A2, AT1G77640,
CRK39, AT3G14560, NCS1, CORI3, AT5G17340, AT5G52450, ASE1, PRX52, AT2G16660, AT2G28120, PMEPCRF, TBL27, AT1G80530, AT2G36570, AACT1, ATL15

Repressed Genes  by AGL15 defined as a two-fold change and P<0.01 for at least one comparison (agl15 agl18/Col; or Col/35S:AGL15) and a consistent or no change for the other comparison (Dataset 3 PubmedID:19767455)

Gene set: ZHENG_AGL15_AGL15-AGL18/COL-OR-COL/35S-AGL15_DN
AGAMOUS-Like15 (AGL15) is a MADS domain transcriptional regulator that promotes somatic embryogenesis by binding DNA and regulating gene expression. Chromatin immunoprecipitation (ChIP) analysis previously identified DNA fragments with which AGL15 associates in vivo, and a low-throughput approach revealed a role for AGL15 in gibberellic acid catabolism that is relevant to embryogenesis. However, higher throughput methods are needed to identify targets of AGL15. Here, we mapped AGL15 in vivo binding sites using a ChIP-chip approach and the Affymetrix tiling arrays for Arabidopsis thaliana and found that 2000 sites represented in three biological replicates of the experiment are annotated to nearby genes. These results were combined with high-throughput measurement of gene expression in response to AGL15 accumulation to discriminate responsive direct targets from those further downstream in the network. LEAFY COTYLEDON2, FUSCA3, and ABA INSENSITIVE3, which encode B3 domain transcription factors that are key regulators of embryogenesis, were identified and verified as direct target genes of AGL15. Genes identified as targets of the B3 genes are also targets of AGL15, and we found that INDOLEACETIC ACID-INDUCED PROTEIN30 is involved in promotion of somatic embryo development. The Data presented here and elsewhere suggest that much cross-regulation occurs in gene regulatory networks underpinning embryogenesis
Authors: Liming Lai and Xijin Ge
Collection: Literature
